FBXL16 (Homo sapiens): relations recorded in Comparative Toxicogenomics Database
This database curates links between chemicals and genes. Its gene-to-gene pairs are inferred by rule, often only because both genes are linked to the same chemical, so the cited papers may not show a direct effect.

FBXL16 has its expression controlled by NOG [PMID 27188386].
FBXL16 is affected by (+)-catechin [PMID 24763279]; 17beta-hydroxy-5alpha-androstan-3-one [PMID 16631469]; 2-methylcholine [PMID 21179406]; N(alpha)-methyl-L-tryptophan [PMID 31054353]; Resveratrol [PMID 23557933]; aflatoxin B1 [PMID 30157460]; benzo[a]pyrene [PMID 22316170, 27901495]; bis(2-ethylhexyl) phthalate [PMID 28412506]; bisphenol A [PMID 31601247]; calcitriol [PMID 26485663]; cisplatin [PMID 27392435]; dorsomorphin [PMID 27188386]; entinostat [PMID 26272509, 27188386]; hydrogen peroxide [PMID 20044591]; menadione [PMID 20044591]; pentanal [PMID 26079696]; polychlorobiphenyl [PMID 21334430]; silicon dioxide [PMID 25895662]; sunitinib [PMID 31533062]; trichostatin A [PMID 24935251, 26705709]; valproic acid [PMID 23179753, 24383497, 24935251, 25979313, 26272509, 27188386 and 2 more].